Organism: Homo sapiens
Source: DisGeNet, disease

Members (2):
SMN1, TRPV4

Category: Hereditary Motor Neuronopathy